Leukoencephalopathies
Organism: Homo sapiens
Source: DisGeNet, disease

Members (7):
1. CSF1R, DPYD, MTHFR, MTR, SCP2, SPP1, TCN2